Vancomycin resistance Action Pathway (vanHAX operon) (PW292440)

Organism: Streptomyces coelicolor
Category: Drug Action

Summary:
The vancomycin resistance pathway in Streptomyces coelicolor primarily confers resistance to glycopeptide antibiotics, such as vancomycin and teicoplanin. These antibiotics aim to inhibit bacterial cell wall synthesis by binding to the D-Ala-D-Ala termini of peptidoglycan precursors. The resistance mechanism involves the alteration of these precursors to D-Ala-D-Lac, which reduces the binding affinity of vancomycin, rendering it ineffective. This modification is mediated by enzymes encoded by the vanHAX operon, which is activated by the VanRS two-component signal transduction system in the presence of vancomycin. The VanRS two-component regulatory system detects antibiotics and induces the operon expression thus conferring resistance to the bacteria. Additionally, novel genes such as vanJ and vanK have been identified within this system, which are essential for the full expression of vancomycin resistance and VanJ and vanK are do not exist in any previously identified vancomycin-resistant pathogen clusters. The van genes are arranged into four transcription units: vanRS, vanJ, vanK, and vanHAX and are orthologous to those seen in vancomycin-resistant enterococci. The vanS gene encodes a sensor kinase protein, which detects vancomycin and autophosphorylates VanR response regulator protein, activating it and enabling it to bind to the promoter to activate transcription. The vanH gene encodes an e D-lactate dehydrogenase, which converts pyruvate to D-lactate, a precursor for the altered peptidoglycan precursor (to counteract the effects of vancomycin, which targets the peptidoglycan by binding to D-alanine-D-alanine terminus of the peptide chains, inhibiting cell wall synthesis). A D-Ala-D-Ala dipeptidase, encoded by the vanX gene, hydrolyzes D-Ala-D-Ala dipeptides thus preventing their integration into the peptidoglycan and subsequent peptidoglycan formation in the presence of vancomycin. vanA encodes a D-alanine D-alanine ligase which synthesizes the D-Ala-D-Lac dipeptide that replaces the normal D-Ala-D-Ala in the peptidoglycan precursor, thereby reducing vancomycin's binding affinity.

Proteins:
DNA-directed RNA polymerase subunit beta'; DNA-directed RNA polymerase subunit omega; DNA-directed RNA polymerase subunit alpha; DNA-directed RNA polymerase subunit beta; Histidine kinase; D-lactate dehydrogenase; D-alanine--D-alanine ligase; D-alanyl-D-alanine dipeptidase; RpoA

Genes in the diagram:
vanS, vanR, vanJ, vanK, vanH, vanA, vanX

Compounds and other labels in the diagram:
Phosphate; Promoter; Protein; Vancomycin